A mathematical model

Component parameters
  values: k0_12 = 20000 per M per second, k0_21 = 400 per second, k0_23 = 10000 per M per second, k0_32 = 20 per second, k0_34 = 50 per second, k0_43 = 50 per second, k0_45 = 800 per second, k0_54 = 6.7e+06 per M per second, k0_25 = 0.01 per second, k0_52 = 0.17 per second, k0_56 = 48 per second, k0_65 = 50 per M per second, k0_61 = 35 per second, k0_16 = 100 per second, delta = 0.7, alpha_pp = 0, N_C = 8.4e+10, N_Avo = 6.022e+23 per mol, area = 1e+06 um2, n = 1, z_c = -1, z_Na = 1, F = 96485.3 C per mol, R = 8.314 J per K per mol, T = 310 kelvin
  alpha_p = 1 - delta - alpha_pp
  C_T = 1000000 * N_C / N_Avo
  mu = F * V / (R * T)
Component ion_concentrations
  values: V = -0.15 volt, Na_i = 0.5 M, Na_o = 0.01 M, glucose_i = 0.1 M, glucose_o = 0 M
  d(V)/dtime = 0.0001
Component rate_constants
  ks_12 = k0_12 * exp((-n) * alpha_p * mu / 2)
  k_12 = ks_12 * Na_o^n
  k_21 = k0_21 * exp(n * z_Na * alpha_p * mu / 2)
  k_23 = k0_23 * glucose_o
  k_32 = k0_32
  k_34 = k0_34 * exp((-(z_c + n)) * delta * mu / 2)
  k_43 = k0_43 * exp((z_c + n) * delta * mu / 2)
  k_45 = k0_45
  k_54 = k0_54_temp * glucose_i
  k_25 = k0_25 * exp((-(z_c + n)) * delta * mu / 2)
  k_52_temp = k0_52 * exp((z_c + n) * delta * mu / 2)
  k_56 = k0_56 * exp((-n) * z_Na * alpha_pp * mu / 2)
  k_65 = k0_65 * Na_i^n * exp(n * z_Na * alpha_pp * mu / 2)
  k_61 = k0_61 * exp(z_c * delta * mu / 2)
  k_16 = k0_16 * exp((-z_c) * delta * mu / 2)
  k_52 = k0_12 * k_25 * k0_56 * k0_61 / (k0_21 * k0_16 * k0_65)
  k0_54_temp = k0_23 * k_34 * k_45 * k_52 / (k_43 * k_32 * k_25)
Component kinetic_equations
  values: C_1 = 3.923e-09 umol, C_2 = 1.016e-07 umol, C_3 = 1.515e-08 umol, C_4 = 8.912e-10 umol, C_5 = 1.485e-08 umol, C_6_temp = 3.06798e-09 umol
  d(C_1)/dtime = k_21 * C_2 + k_61 * C_6 - (k_12 + k_16) * C_1
  d(C_2)/dtime = k_12 * C_1 + k_32 * C_3 + k_52 * C_5 - (k_21 + k_23 + k_25) * C_2
  d(C_3)/dtime = k_23 * C_2 + k_43 * C_4 - (k_32 + k_34) * C_3
  d(C_4)/dtime = k_34 * C_3 + k_54 * C_5 - (k_45 + k_43) * C_4
  d(C_5)/dtime = k_45 * C_4 + k_65 * C_6 + k_25 * C_2 - (k_54 + k_52 + k_56) * C_5
  d(C_6_temp)/dtime = k_16 * C_1 + k_56 * C_5 - (k_61 + k_65) * C_6_temp
  C_6 = C_T - (C_1 + C_2 + C_3 + C_4 + C_5)
Component king_altman_states
  C1_sum = k_21 * k_32 * k_43 * k_54 * k_65 + k_21 * k_34 * k_45 * k_52 * k_65 + k_21 * k_32 * k_45 * k_52 * k_65 + k_21 * k_32 * k_43 * k_52 * k_65 + k_25 * k_34 * k_45 * k_56 * k_61 + k_23 * k_34 * k_45 * k_56 * k_61 + k_21 * k_34 * k_45 * k_56 * k_61 + k_25 * k_32 * k_45 * k_56 * k_61 + k_21 * k_32 * k_45 * k_56 * k_61 + k_25 * k_32 * k_43 * k_56 * k_61 + k_21 * k_32 * k_43 * k_56 * k_61 + k_21 * k_32 * k_43 * k_54 * k_61 + k_21 * k_34 * k_45 * k_52 * k_61 + k_21 * k_32 * k_45 * k_52 * k_61 + k_21 * k_32 * k_43 * k_52 * k_61
  C2_sum = k_16 * k_32 * k_43 * k_54 * k_65 + k_12 * k_32 * k_43 * k_54 * k_65 + k_16 * k_34 * k_45 * k_52 * k_65 + k_12 * k_34 * k_45 * k_52 * k_65 + k_16 * k_32 * k_45 * k_52 * k_65 + k_12 * k_32 * k_45 * k_52 * k_65 + k_16 * k_32 * k_43 * k_52 * k_65 + k_12 * k_32 * k_43 * k_52 * k_65 + k_12 * k_34 * k_45 * k_56 * k_61 + k_12 * k_32 * k_45 * k_56 * k_61 + k_12 * k_32 * k_43 * k_56 * k_61 + k_12 * k_32 * k_43 * k_54 * k_61 + k_12 * k_34 * k_45 * k_52 * k_61 + k_12 * k_32 * k_45 * k_52 * k_61 + k_12 * k_32 * k_43 * k_52 * k_61
  C3_sum = k_16 * k_25 * k_43 * k_54 * k_65 + k_12 * k_25 * k_43 * k_54 * k_65 + k_16 * k_23 * k_43 * k_54 * k_65 + k_12 * k_23 * k_43 * k_54 * k_65 + k_16 * k_21 * k_43 * k_54 * k_65 + k_16 * k_23 * k_45 * k_52 * k_65 + k_12 * k_23 * k_45 * k_52 * k_65 + k_16 * k_23 * k_43 * k_52 * k_65 + k_12 * k_23 * k_43 * k_52 * k_65 + k_12 * k_23 * k_45 * k_56 * k_61 + k_12 * k_23 * k_43 * k_56 * k_61 + k_12 * k_25 * k_43 * k_54 * k_61 + k_12 * k_23 * k_43 * k_54 * k_61 + k_12 * k_23 * k_45 * k_52 * k_61 + k_12 * k_23 * k_43 * k_52 * k_61
  C4_sum = k_16 * k_25 * k_34 * k_54 * k_65 + k_12 * k_25 * k_34 * k_54 * k_65 + k_16 * k_23 * k_34 * k_54 * k_65 + k_12 * k_23 * k_34 * k_54 * k_65 + k_16 * k_21 * k_34 * k_54 * k_65 + k_16 * k_25 * k_32 * k_54 * k_65 + k_12 * k_25 * k_32 * k_54 * k_65 + k_16 * k_21 * k_32 * k_54 * k_65 + k_16 * k_23 * k_34 * k_52 * k_65 + k_12 * k_23 * k_34 * k_52 * k_65 + k_12 * k_23 * k_34 * k_56 * k_61 + k_12 * k_25 * k_34 * k_54 * k_61 + k_12 * k_23 * k_34 * k_54 * k_61 + k_12 * k_25 * k_32 * k_54 * k_61 + k_12 * k_23 * k_34 * k_52 * k_61
  C5_sum = k_16 * k_25 * k_34 * k_45 * k_65 + k_12 * k_25 * k_34 * k_45 * k_65 + k_16 * k_23 * k_34 * k_45 * k_65 + k_12 * k_23 * k_34 * k_45 * k_65 + k_16 * k_21 * k_34 * k_45 * k_65 + k_16 * k_25 * k_32 * k_45 * k_65 + k_12 * k_25 * k_32 * k_45 * k_65 + k_16 * k_21 * k_32 * k_45 * k_65 + k_16 * k_25 * k_32 * k_43 * k_65 + k_12 * k_25 * k_32 * k_43 * k_65 + k_16 * k_21 * k_32 * k_43 * k_65 + k_12 * k_25 * k_34 * k_45 * k_61 + k_12 * k_23 * k_34 * k_45 * k_61 + k_12 * k_25 * k_32 * k_45 * k_61 + k_12 * k_25 * k_32 * k_43 * k_61
  C6_sum = k_16 * k_25 * k_34 * k_45 * k_56 + k_12 * k_25 * k_34 * k_45 * k_56 + k_16 * k_23 * k_34 * k_45 * k_56 + k_12 * k_23 * k_34 * k_45 * k_56 + k_16 * k_21 * k_34 * k_45 * k_56 + k_16 * k_25 * k_32 * k_45 * k_56 + k_12 * k_25 * k_32 * k_45 * k_56 + k_16 * k_21 * k_32 * k_45 * k_56 + k_16 * k_25 * k_32 * k_43 * k_56 + k_12 * k_25 * k_32 * k_43 * k_56 + k_16 * k_21 * k_32 * k_43 * k_56 + k_16 * k_21 * k_32 * k_43 * k_54 + k_16 * k_21 * k_34 * k_45 * k_52 + k_16 * k_21 * k_32 * k_45 * k_52 + k_16 * k_21 * k_32 * k_43 * k_52
  C_sum = C1_sum + C2_sum + C3_sum + C4_sum + C5_sum + C6_sum
  C1 = C_T * C1_sum / C_sum
  C2 = C_T * C2_sum / C_sum
  C3 = C_T * C3_sum / C_sum
  C4 = C_T * C4_sum / C_sum
  C5 = C_T * C5_sum / C_sum
  C6 = C_T * C6_sum / C_sum
Component NBC_current
  I_NaGl_pSS = (-F) * (n * z_Na * alpha_p * (k_12 * C_1 - k_21 * C_2) + z_c * delta * (k_16 * C_1 - k_61 * C_6) + n * z_Na * alpha_pp * (k_56 * C_5 - k_65 * C_6))
  I_NaGl_SS = (-F) * (z_c * (k_16 * C1 - k_61 * C6) + (z_c + z_Na * n) * (k_25 * C2 - k_52 * C5) + (z_c + z_Na * n) * (k_34 * C3 - k_43 * C4))
  J_Na = k_25 * C2 - k_52 * C5 + k_34 * C3 - k_43 * C4
Component phenomonological_constants
  lambda = ks_12 * k0_23 * k_43 * k_54 * k_65 + ks_12 * k0_23 * k_34 * k_54 * k_65 + ks_12 * k0_23 * k_45 * k_52 * k_65 + ks_12 * k0_23 * k_43 * k_52 * k_65 + ks_12 * k0_23 * k_34 * k_52 * k_65 + ks_12 * k0_23 * k_34 * k_45 * k_65 + ks_12 * k0_23 * k_45 * k_56 * k_61 + ks_12 * k0_23 * k_43 * k_56 * k_61 + ks_12 * k0_23 * k_34 * k_56 * k_61 + ks_12 * k0_23 * k_43 * k_54 * k_61 + ks_12 * k0_23 * k_34 * k_54 * k_61 + ks_12 * k0_23 * k_45 * k_52 * k_61 + ks_12 * k0_23 * k_43 * k_52 * k_61 + ks_12 * k0_23 * k_34 * k_52 * k_61 + ks_12 * k0_23 * k_34 * k_45 * k_61 + ks_12 * k0_23 * k_34 * k_45 * k_56
  chi = 1 / lambda * (ks_12 * k_32 * k_43 * k_54 * k_65 + ks_12 * k_25 * k_43 * k_54 * k_65 + ks_12 * k_25 * k_34 * k_54 * k_65 + ks_12 * k_25 * k_32 * k_54 * k_65 + ks_12 * k_34 * k_45 * k_52 * k_65 + ks_12 * k_32 * k_45 * k_52 * k_65 + ks_12 * k_32 * k_43 * k_52 * k_65 + ks_12 * k_25 * k_34 * k_45 * k_65 + ks_12 * k_25 * k_32 * k_45 * k_65 + ks_12 * k_25 * k_32 * k_43 * k_65 + ks_12 * k_34 * k_45 * k_56 * k_61 + ks_12 * k_32 * k_45 * k_56 * k_61 + ks_12 * k_32 * k_43 * k_56 * k_61 + ks_12 * k_32 * k_43 * k_54 * k_61 + ks_12 * k_25 * k_43 * k_54 * k_61 + ks_12 * k_25 * k_34 * k_54 * k_61 + ks_12 * k_25 * k_32 * k_54 * k_61 + ks_12 * k_34 * k_45 * k_52 * k_61 + ks_12 * k_32 * k_45 * k_52 * k_61 + ks_12 * k_32 * k_43 * k_52 * k_61 + ks_12 * k_25 * k_34 * k_45 * k_61 + ks_12 * k_25 * k_32 * k_45 * k_61 + ks_12 * k_25 * k_32 * k_43 * k_61 + ks_12 * k_25 * k_34 * k_45 * k_56 + ks_12 * k_25 * k_32 * k_45 * k_56 + ks_12 * k_25 * k_32 * k_43 * k_56)
  beta = 1 / lambda * (k0_23 * k_16 * k_43 * k_54 * k_65 + k0_23 * k_16 * k_34 * k_54 * k_65 + k0_23 * k_16 * k_45 * k_52 * k_65 + k0_23 * k_16 * k_43 * k_52 * k_65 + k0_23 * k_16 * k_34 * k_52 * k_65 + k0_23 * k_16 * k_34 * k_45 * k_65 + k0_23 * k_34 * k_45 * k_56 * k_61 + k0_23 * k_16 * k_34 * k_45 * k_56)
  alpha = 1 / lambda * (k_21 * k_32 * k_43 * k_54 * k_65 + k_16 * k_32 * k_43 * k_54 * k_65 + k_16 * k_25 * k_43 * k_54 * k_65 + k_16 * k_21 * k_43 * k_54 * k_65 + k_16 * k_25 * k_34 * k_54 * k_65 + k_16 * k_21 * k_34 * k_54 * k_65 + k_16 * k_25 * k_32 * k_54 * k_65 + k_16 * k_21 * k_32 * k_54 * k_65 + k_21 * k_34 * k_45 * k_52 * k_65 + k_16 * k_34 * k_45 * k_52 * k_65 + k_21 * k_32 * k_45 * k_52 * k_65 + k_16 * k_32 * k_45 * k_52 * k_65 + k_21 * k_32 * k_43 * k_52 * k_65 + k_16 * k_32 * k_43 * k_52 * k_65 + k_16 * k_25 * k_34 * k_45 * k_65 + k_16 * k_21 * k_34 * k_45 * k_65 + k_16 * k_25 * k_32 * k_45 * k_65 + k_16 * k_21 * k_32 * k_45 * k_65 + k_16 * k_25 * k_32 * k_43 * k_65 + k_16 * k_21 * k_32 * k_43 * k_65 + k_25 * k_34 * k_45 * k_56 * k_61 + k_21 * k_34 * k_45 * k_56 * k_61 + k_25 * k_32 * k_45 * k_56 * k_61 + k_21 * k_32 * k_45 * k_56 * k_61 + k_25 * k_32 * k_43 * k_56 * k_61 + k_21 * k_32 * k_43 * k_56 * k_61 + k_21 * k_32 * k_43 * k_54 * k_61 + k_21 * k_34 * k_45 * k_52 * k_61 + k_21 * k_32 * k_45 * k_52 * k_61 + k_21 * k_32 * k_43 * k_52 * k_61 + k_16 * k_25 * k_34 * k_45 * k_56 + k_16 * k_21 * k_34 * k_45 * k_56 + k_16 * k_25 * k_32 * k_45 * k_56 + k_16 * k_21 * k_32 * k_45 * k_56 + k_16 * k_25 * k_32 * k_43 * k_56 + k_16 * k_21 * k_32 * k_43 * k_56 + k_16 * k_21 * k_32 * k_43 * k_54 + k_16 * k_21 * k_34 * k_45 * k_52 + k_16 * k_21 * k_32 * k_45 * k_52 + k_16 * k_21 * k_32 * k_43 * k_52)
  gamma = 1 / lambda * (k_16 * k_21 * k_32 * k_43 * k_54 * k_65 + k_16 * k_21 * k_34 * k_45 * k_52 * k_65 + k_16 * k_21 * k_32 * k_45 * k_52 * k_65 + k_16 * k_21 * k_32 * k_43 * k_52 * k_65)
  phi = 1 / lambda * ((-ks_12) * k_25 * k_34 * k_45 * k_56 * k_61 - ks_12 * k_25 * k_32 * k_45 * k_56 * k_61 - ks_12 * k_25 * k_32 * k_43 * k_56 * k_61)
  epsilon = 1 / lambda * (-ks_12) * k0_23 * k_34 * k_45 * k_56 * k_61
  Imax_gluc = 2 * F * C_T * epsilon * Na_o / (beta + Na_o)
  Imax_Na = 2 * F * C_T * (phi + epsilon * glucose_o) / (chi + glucose_o)
  Khalf_gluc = (alpha + chi * Na_o) / (beta + Na_o)
  Khalf_Na = (alpha + beta * glucose_o) / (chi + glucose_o)

This is Biophysical Characteristics of the Pig Kidney Na/Glucose Cotransporter SGLT2 Reveal a Common Mechanism for SGLT1 and SGLT2 (CellML model).

Publication: PMID 8955098

This CellML model has been curated, the units are consistent and the model runs in COR and PCEnv. This model recreates the published results.
Abstract: The Na-dependent, low affinity glucose transporter SGLT2 cloned from pig kidney is 76% identical (at the amino acid level) to its high affinity homologue SGLT1. Using two-microelectrode voltage clamp, we have characterized the presteady-state and steady-state kinetics of SGLT2 expressed in Xenopus oocytes. The kinetic properties of the steady-state sugar-evoked currents as a function of external Na and a-methyl-D-glucopyranoside (aMG) concentrations were consistent with an ordered, simultaneous transport model in which Na binds first. Na binding was voltage-dependent and saturated with hyperpolarizing voltages. Phlorizin was a potent inhibitor of the sugar-evoked currents (Ki ~10 mM) and blocked an inward Na current in the absence of sugar. SGLT2 exhibited Na-dependent presteadystate currents with time constants 3-7 ms. Charge movements were described by Boltzmann relations with apparent valence ~1 and maximal charge transfer ~11 nC, and were reduced by the addition of sugar or phlorizin. The differences between SGLT1 and SGLT2 were that (i) the apparent affinity constant (K0.5) for aMG (~3 mM) was an order of magnitude higher for SGLT2; (ii) SGLT2 excluded galactose, suggesting discrete sugar binding; (iii) K0.5 for Na was lower in SGLT2; and (iv) the Hill coefficient for Na was 1 for SGLT2 but 2 for SGLT1. Simulations of the six-state kinetic model previously proposed for SGLT1 indicated that many of the kinetic properties observed in SGLT2 are expected by simply reducing the Na/glucose coupling from 2 to 1.
The original paper reference is cited below:
Biophysical Characteristics of the Pig Kidney Na/Glucose Cotransporter SGLT2 Reveal a Common Mechanism for SGLT1 and SGLT2, M. Mackenzie, D.D.F. Loo, M. Panayotova-Heiermann, and E. M. Wright, 1996, Journal of Biological Chemistry , 271, 32678-32683. PubMed ID: 8955098